MNXR111814: R08259

Reaction: UDP (MNXM1102128) + H(+) (MNXM1) + SN-38 O-beta-D-glucuronide (MNXM7773) = UDP-alpha-D-glucuronate (MNXM1104890) + SN-38 (MNXM735019)
Mass and charge balanced.
EC numbers: 2.4.1.17 (glucuronosyltransferase)

The same reaction in each source database:
- KEGG R08259: SN-38 + UDP-glucuronate <=> SN38 glucuronide + UDP
- Rhea 63696: SN-38 + UDP-alpha-D-glucuronate = SN-38 O-beta-D-glucuronide + UDP + H(+)
- SABIO-RK 15293: UDPglucuronate + SN-38 = UDP + SN38 glucuronide
- ModelSEED rxn11787 (R08259): UDPglucuronate + SN-38 = UDP + SN-38G
